Reaction: O2 + 2-Oxoglutarate + 4-Trimethylammoniobutanoate <-> CO2 + L-Carnitine + Succinate (SABIO-RK)

Rattus norvegicus: gamma-butyrobetaine dioxygenase (EC 1.14.11.1), Bbox1 (Q9QZU7). Source: Rat Liver gamma-Butyrobetaine Hydroxylase Catalyzed Reaction: Influence of Potassium, Substrates, and Substrate Analogues on Hydroxylation and Decarboxylation (PMID 3378057).
  - 4-Trimethylammoniobutanoate + O2 + 2-Oxoglutarate => L-Carnitine + CO2 + Succinate; tissue liver; activated by Activator; rate law Sequential ordered; pH 7, 37 °C; concentration(Activator) 0.1 M, Vmax 1.15e-07 mol s^-1 g^-1, concentration(L-Carnitine) 0 to 0.01 M, concentration(2-Oxoglutarate) 0.0015 M, concentration(4-Trimethylammoniobutanoate) 0.00022 to 0.001 M, Activation constant(L-Carnitine) 5.2e-05 M, concentration(unknown compound) 0.02 mg/ml
  - 2-Oxoglutarate + O2 + 4-Trimethylammoniobutanoate => L-Carnitine + CO2 + Succinate; tissue liver; rate law Sequential ordered; pH 7, 37 °C; Km(4-Trimethylammoniobutanoate) 6.6e-05 M, Vmax 1.15e-07 mol s^-1 g^-1, Ki(4-Trimethylammoniobutanoate) 0.0063 M, concentration(4-Trimethylammoniobutanoate) 0.00022 to 0.001 M, concentration(2-Oxoglutarate) 0.0015 M, concentration(unknown compound) 0.02 mg/ml
  - 4-Trimethylammoniobutanoate + O2 + 2-Oxoglutarate => Succinate + CO2 + L-Carnitine; tissue liver; activated by K+; rate law Sequential ordered; pH 7, 37 °C; Ki(4-Trimethylammoniobutanoate) 0.00082 M, Km(4-Trimethylammoniobutanoate) 1.6e-05 M, concentration(unknown compound) 0.02 mg/ml, concentration(K+) 0.1 M, concentration(2-Oxoglutarate) 0.0015 M, concentration(4-Trimethylammoniobutanoate) 0.00022 to 0.001 M, Vmax 8.567e-07 mol s^-1 g^-1
  - 2-Oxoglutarate + O2 + 4-Trimethylammoniobutanoate => L-Carnitine + Succinate + CO2; tissue liver; rate law Sequential ordered; pH 7, 37 °C; concentration(2-Oxoglutarate) 0 to 0.001 M, concentration(4-Trimethylammoniobutanoate) 0.00022 M, Vmax 1.267e-07 mol s^-1 g^-1, Km(2-Oxoglutarate) 0.00029 M, concentration(unknown compound) 0.02 mg/ml
  - O2 + 4-Trimethylammoniobutanoate + 2-Oxoglutarate => CO2 + L-Carnitine + Succinate; tissue liver; activated by K+; rate law Sequential ordered; pH 7, 37 °C; concentration(2-Oxoglutarate) 0 to 0.001 M, Vmax 6.5e-07 mol s^-1 g^-1, Km(2-Oxoglutarate) 5e-05 M, concentration(unknown compound) 0.02 mg/ml, concentration(4-Trimethylammoniobutanoate) 0.00022 M, concentration(K+) 0.1 M
  - 4-Trimethylammoniobutanoate + 2-Oxoglutarate + O2 => L-Carnitine + Succinate + CO2; tissue liver; activated by K+; rate law Sequential ordered; pH 7, 37 °C; Ki(4-Trimethylammoniobutanoate) 0.00075 M, concentration(4-Trimethylammoniobutanoate) 0.00022 to 0.001 M, concentration(K+) 0.1 M, Vmax 8.417e-07 mol s^-1 g^-1, concentration(unknown compound) 0.02 mg/ml, concentration(2-Oxoglutarate) 0.0015 M, Km(4-Trimethylammoniobutanoate) 2.9e-05 M
  - O2 + 4-Trimethylammoniobutanoate + 2-Oxoglutarate => CO2 + Succinate + L-Carnitine; tissue liver; activated by K+, D-Carnitine; rate law Sequential ordered; pH 7, 37 °C; Activation constant(D-Carnitine) 0.00047 M, concentration(D-Carnitine) 0 to 0.001 M, concentration(K+) 0.1 M, concentration(4-Trimethylammoniobutanoate) 0.00022 to 0.001 M, Vmax 5.467e-07 mol s^-1 g^-1, concentration(unknown compound) 0.02 mg/ml, concentration(2-Oxoglutarate) 0.0015 M